Reaction: Chitosan(n+m) + H2O <=> Chitosan(n) + Chitosan(m)
KEGG reaction R06175

Equation:
Chitosan(n+m) + H2O <=> Chitosan(n) + Chitosan(m)

Compounds:
  H2O (C00001, H2O)

Enzymes:
  chitosanase (EC 3.2.1.132)

Comment:
  Same as: R02833
